Tricarboxylic acid cycle in Bacillus cereus (strain AH187)

Class: Carbohydrate metabolism

Sub-pathway: oxaloacetate from (S)-malate (quinone route)
Step 1 of 1: Probable malate:quinone oxidoreductase, gene mqo (BCAH187_A3012), UniProt B7HVJ1, EC 1.1.5.4
  (S)-malate + a quinone = a quinol + oxaloacetate [RHEA:46012]
  Cofactors: FAD
  Evidence for the pathway: by sequence model

Sub-pathway: succinate from succinyl-CoA (ligase route)
Step 1 of 1: Succinate--CoA ligase [ADP-forming] subunit beta, gene sucC (BCAH187_A3883), UniProt B7HLG9, EC 6.2.1.5
  succinyl-CoA + ADP + phosphate => succinate + ATP + CoA [RHEA:17661]
  succinyl-CoA + GDP + phosphate => GTP + succinate + CoA [RHEA:22120]
  Cofactors: Mg(2+)
  Function: Succinyl-CoA synthetase functions in the citric acid cycle (TCA), coupling the hydrolysis of succinyl-CoA to the synthesis of either ATP or GTP and thus represents the only step of substrate-level phosphorylation in the TCA. The beta subunit provides nucleotide specificity of the enzyme and binds the substrate succinate, while the binding sites for coenzyme A and phosphate are found in the alpha subunit.
  Evidence for the pathway: by sequence model
